MNXR155515: Diacylglycerol acylhydrolase (18:2(9Z,12Z)/16:1(9Z))

Reaction: 1,2-Diacyl-sn-glycerol(18:2(9Z,12Z)/16:1(9Z)) (MNXM1091553) + H2O (WATER) = 1-acylglycerol (18:2(9Z,12Z)) (MNXM1093335) + (9Z)-hexadecenoate (MNXM1107900)
Not balanced or not checked.
Compounds:
- 1,2-Diacyl-sn-glycerol(18:2(9Z,12Z)/16:1(9Z)) (MNXM1091553; biggM:12dgr182n61619Z)
- H2O (WATER; mnx:WATER), H2O, charge 0, SMILES [H]O[H]
- 1-acylglycerol (18:2(9Z,12Z)) (MNXM1093335; biggM:mag182n6)
- (9Z)-hexadecenoate (MNXM1107900; chebi:32372), C16H29O2, charge -1, SMILES CCCCCC/C=C\CCCCCCCC(=O)[O-]

The same reaction in each source database:
- BiGG DAGAH_LNA_HDE_c (Diacylglycerol acylhydrolase (18:2(9Z,12Z)/16:1(9Z))): H+ + Hexadecenoate (n-C16:1) + 1-acylglycerol (18:2(9Z,12Z)) = H2O H2O + 1,2-Diacyl-sn-glycerol(18:2(9Z,12Z)/16:1(9Z))
